Module: Gibberellin A12 biosynthesis, plants, GAPP => GA12
KEGG module M00927
Class: Pathway modules > Biosynthesis of terpenoids and polyketides > Terpenoid biosynthesis

[Reaction steps]
1. Geranylgeranyl diphosphate => ent-Copalyl diphosphate. Geranylgeranyl diphosphate <=> ent-Copalyl diphosphate (R02068, EC 5.5.1.13); catalysed by ent-copalyl diphosphate synthase (K04120). Genes: Arabidopsis GA1.
2. ent-Copalyl diphosphate => ent-Kaurene. ent-Copalyl diphosphate <=> ent-Kaurene + Diphosphate (R05092, EC 4.2.3.19); catalysed by ent-kaurene synthase (K04121). Genes: Arabidopsis GA2.
3. ent-Kaurene => Kaur-16-en-18-ol. ent-Kaurene + [Reduced NADPH---hemoprotein reductase] + Oxygen <=> Kaur-16-en-18-ol + [Oxidized NADPH---hemoprotein reductase] + H2O (R06291, EC 1.14.14.86); catalysed by ent-kaurene oxidase (GA3, CYP701, K04122). Genes: Arabidopsis GA3.
4. Kaur-16-en-18-ol => Kaur-16-en-18-al. Kaur-16-en-18-ol + [Reduced NADPH---hemoprotein reductase] + Oxygen <=> Kaur-16-en-18-al + [Oxidized NADPH---hemoprotein reductase] + 2 H2O (R06292, EC 1.14.14.86); catalysed by ent-kaurene oxidase (GA3, CYP701, K04122). Genes: Arabidopsis GA3.
5. Kaur-16-en-18-al => Kaur-16-en-18-oic acid. Kaur-16-en-18-al + [Reduced NADPH---hemoprotein reductase] + Oxygen <=> Kaur-16-en-18-oic acid + [Oxidized NADPH---hemoprotein reductase] + H2O (R06293, EC 1.14.14.86); catalysed by ent-kaurene oxidase (GA3, CYP701, K04122). Genes: Arabidopsis GA3.
6. Kaur-16-en-18-oic acid => ent-7alpha-Hydroxykaur-16-en-19-oic acid. Kaur-16-en-18-oic acid + [Reduced NADPH---hemoprotein reductase] + Oxygen <=> ent-7alpha-Hydroxykaur-16-en-19-oic acid + [Oxidized NADPH---hemoprotein reductase] + H2O (R06294, EC 1.14.14.107); catalysed by ent-kaurenoic acid monooxygenase (KAO, CYP88A, K04123). Genes: Arabidopsis CYP88A3, KAO2.
7. ent-7alpha-Hydroxykaur-16-en-19-oic acid => Gibberellin A12 aldehyde. ent-7alpha-Hydroxykaur-16-en-19-oic acid + [Reduced NADPH---hemoprotein reductase] + Oxygen <=> Gibberellin A12 aldehyde + [Oxidized NADPH---hemoprotein reductase] + 2 H2O (R06295, EC 1.14.14.107); catalysed by ent-kaurenoic acid monooxygenase (KAO, CYP88A, K04123). Genes: Arabidopsis CYP88A3, KAO2.
8. Gibberellin A12 aldehyde => Gibberellin A12. Gibberellin A12 aldehyde + [Reduced NADPH---hemoprotein reductase] + Oxygen <=> Gibberellin A12 + [Oxidized NADPH---hemoprotein reductase] + H2O (R06297, EC 1.14.14.107); catalysed by ent-kaurenoic acid monooxygenase (KAO, CYP88A, K04123). Genes: Arabidopsis CYP88A3, KAO2.

[Required orthologs, block by block]
1. ent-copalyl diphosphate synthase (K04120)
2. ent-kaurene synthase (K04121)
3. ent-kaurene oxidase (GA3, CYP701, K04122)
4. ent-kaurenoic acid monooxygenase (KAO, CYP88A, K04123)

[Logical definition]
K04120 K04121 K04122 K04123

[Organisms with the complete set]
* 153 genomes: Plants 153
* Including Arabidopsis thaliana (thale cress)

[Pathways]
* Diterpenoid biosynthesis (map00904)
* Metabolic pathways (map01100)
* Biosynthesis of secondary metabolites (map01110)

[References]
* Fleet CM et al. Overexpression of AtCPS and AtKS in Arabidopsis confers increased ent-kaurene production but no increase in bioactive gibberellins. Plant Physiol 132:830-9 (2003) doi:10.1104/pp.103.021725
* Magome H et al. CYP714B1 and CYP714B2 encode gibberellin 13-oxidases that reduce gibberellin activity in rice. Proc Natl Acad Sci U S A 110:1947-52 (2013) doi:10.1073/pnas.1215788110
